Transaldolase 1 (gene TAL1, UniProt Q5PDM6, HMDBP12827)

Organism: Salmonella enterica subsp. enterica serovar Paratyphi A str. ATCC 9150
EC: 2.2.1.2
Specific function: Transaldolase is important for the balance of metabolites in the pentose-phosphate pathway.
Domains: Transaldolase (PF00923)

Pathways
Biosynthesis of amino acids (map01230); Biosynthesis of secondary metabolites (map01110); Carbon metabolism (map01200); Microbial metabolism in diverse environments (map01120); pentose phosphate pathway

Associated metabolites
D-Erythrose

Gene Ontology
Biological process: pentose-phosphate shunt; carbohydrate metabolic process
Cellular component: cytoplasm
Molecular function: sedoheptulose-7-phosphate:D-glyceraldehyde-3-phosphate glyceronetransferase activity

References
PMID 15531882